Possible Homo sapiens genes, matched automatically to the figure's text: RHO, RUNX2, SMAD5, NPS, BMP2, PIEZO1

Caption: Schematic illustration of stem cell interactions with various biomaterials in periodontal regeneration. Biomaterials closely interact with stem cells to support periodontal regeneration. MSC-laden mineralized hydrogels mimic the cellular, structural, and chemical features of bone autografts, activating RhoA/ROCK signaling, inducing YAP nuclear translocation, and upregulating RUNX2 expression in encapsulated MSCs. Phosphate ions in the mineralization medium and matrix further enhance ATP and adenosine production, with adenosine binding to A2b receptors to drive osteogenesis [290]. GTR/GBR membranes facilitate adhesion, proliferation, and osteogenic differentiation of recruited stem cells through bioactive components such as PDA, AMP, β-TCP, and CeO2 NPs [[296], [297], [298],334]. Various scaffold systems also contribute to regeneration. A tetra-PEG network incorporating chitosan enables sustained release of ASA, which promotes bone formation via T-cell suppression and enhances PDLSC osteogenesis while inducing M2 macrophage polarization through upregulated MCP-1 secretion [308]. Electroactive mineralized scaffolds activate voltage-gated Ca2+ channels and ATP-mediated cytoskeletal remodeling, promoting MSC osteogenesis through the BMP2/Smad5 pathway [309]. A tissue-specific scaffold combining aligned MEW PCL fibers with F/CaP-coated fibers supports ligamentogenic and osteogenic differentiation of PDLSCs [310]. Furthermore, materials engineered with specific mechanobiological features, such as anisotropic surface potential, magnetism, viscoelasticity, and optimized elastic modulus, enhance MSC osteogenic differentiation via mechanotransduction pathways [315,316,319]. Created with BioRender.com
Paper: Microenvironment-mediated stem cell fate in periodontal tissue remodeling and repair. Jin-Xuan Zheng, et al. Bioact Mater. 2026 May;59(NA). PMC12800442, F7
Pathway figure: Stem cell interactions with various biomaterials in periodontal regeneration
